CES1 (carboxylesterase 1)
Signalling relations curated in SPIKE. Organism: Homo sapiens.

- Member of: carboxylesterase* (family)
- Interacts with: GUSB (IP) [PMID 16189514]; SPINK7 (Y2H) [PMID 12646258]; PRKD1 (Y2H) [PMID 14550308]; EOLA1 (Y2H) [PMID 15541360]